# F-box protein 45
KEGG ortholog K10319
Symbol: FBXO45

Functional classification
- KEGG Orthology (KO) > Brite Hierarchies > Protein families: genetic information processing > Ubiquitin system
- Ubiquitin system > Ubiquitin ligases (E3) > Multi subunit Ring-finger type E3 > SCF complex > Target recognizing subunit (F-box)

Genes in model organisms
- Homo sapiens (human): FBXO45
- Mus musculus (house mouse): Fbxo45
- Drosophila melanogaster (fruit fly): Fsn
- Caenorhabditis elegans (nematode): fsn-1
- Rattus norvegicus (rat): Fbxo45
- Danio rerio (zebrafish): fbxo45

References
- Peschiaroli A et al. The F-box protein FBXO45 promotes the proteasome-dependent degradation of p73. Oncogene 28:3157-66 (2009) PMID:19581926
